Caption: Cells actively transport Cl− across the plasma membrane by transporters that accumulate Cl− intracellularly (Cl− loaders including the Na+-K+-Cl− cotransporters NKCC, Cl−-HCO3− exchangers AE, and Na+-Cl− cotransporters NCC) or pump Cl− out of the cell (K+-Cl− cotransporters KCC and Na+-dependent Cl− - HCO3− exchanger NDCBE). Cl− flows passively across a variety of Cl− channels in the plasma membrane including Ca-activated Cl− channels (CaCC), cAMP-activated Cl− channels (CFTR), cell-volume regulated anion channels (VRAC), and ligand-gated anion channels (GABAA and glycine receptors). In addition, Cl− channels and transporters are found in intracellular membranes, such as the endosomal-lysosomal pathway, and play a role in regulating intra-vesicular pH and Cl− concentration. Intravesicular pH and [Cl−] are important in vesicular trafficking (). Finally, many proteins are regulated by Cl− as depicted by the Cl− binding protein.
Paper: Chloride Channels: Often enigmatic, rarely predictable. Charity Duran, et al. Annu Rev Physiol. ;72:95-121. PMC2851227, F1
Pathway figure: Chloride Channels: Often enigmatic, rarely predictable
